Olfr1143 (MGI:MGI:3030977)
GO-CAM causal activity model. Organism: Mus musculus.

Annotated activities:
- Or5w18 acts causally upstream of or within G protein-coupled receptor signaling pathway [sequence alignment: PMID 14611657]
- Or5w18 acts causally upstream of or within sensory perception of smell [sequence alignment: PMID 14611657]
- Or5w18 has olfactory receptor activity [sequence alignment: PMID 14611657]
Other statements:
- Or5w18 (located in membrane) [sequence alignment: PMID 14611657]